Reaction: Malonyl-ACP methyl ester (MNXM1093342) + S-adenosyl-L-homocysteine (MNXM1102167) = S-adenosyl-L-methionine (MNXM1363767) + carboxyacetyl-[acyl-carrier protein] (MNXM731937)
Not balanced or not checked.
Compounds:
- Malonyl-ACP methyl ester (MNXM1093342; biggM:malmeACP)
- S-adenosyl-L-homocysteine (MNXM1102167; chebi:57856), C14H20N6O5S, charge 0, SMILES NC1=NC=NC2=C1N=CN2[C@@H]1O[C@H](CSCC[C@H]([NH3+])C(=O)[O-])[C@@H](O)[C@H]1O
- S-adenosyl-L-methionine (MNXM1363767; chebi:59789), C15H23N6O5S, charge 1, SMILES C[S+](CC[C@H]([NH3+])C(=O)[O-])C[C@H]1O[C@@H](N2C=NC3=C2N=CN=C3N)[C@H](O)[C@@H]1O
- carboxyacetyl-[acyl-carrier protein] (MNXM731937; chebi:17330), C3H3O3S*, charge 0, SMILES [*]SC(=O)CC(=O)O

The same reaction in each source database:
- BiGG: S-Adenosyl-L-homocysteine + Malonyl-ACP methyl ester = S-Adenosyl-L-methionine + Malonyl-[acyl-carrier protein]

Names: Malonyl-coa methylation

Source identifiers: BiGG MALCOAM
MetaNetX MNXR159536
